Curated chemical-gene interactions, Comparative Toxicogenomics Database
Organism: Sus scrofa

The compound results in decreased expression of mRNA:
- SLC5A1 (PMID 12927799)

The compound results in decreased expression of protein:
- SLC5A1 (PMID 12927799)

Interactions in context:
- APOE protein inhibits the reaction [the compound results in decreased expression of and results in decreased activity of SLC5A1 protein] (PMID 15777622)
- APOE protein inhibits the reaction [the compound results in decreased expression of SLC5A1 mRNA] (PMID 15777622)
- APOE protein results in decreased uptake of the compound (PMID 15777622)
- the compound results in decreased expression of and results in decreased activity of SLC5A1 protein (PMID 15777622)
- [the compound results in decreased expression of and results in decreased activity of SLC5A1 protein] which results in decreased uptake of Aminoglycosides (PMID 15777622)

Compound: gentamicin C (MeSH C100093)
